Organism: Brucella ovis (strain ATCC 25840 / 63/290 / NCTC 10512)

Sub-pathway: D-glyceraldehyde 3-phosphate and beta-D-fructose 6-phosphate from D-ribose 5-phosphate and D-xylulose 5-phosphate (non-oxidative stage)
Step 2 of 3: Transaldolase, gene tal (BOV_1738), UniProt A5VSE7, EC 2.2.1.2
  D-sedoheptulose 7-phosphate + D-glyceraldehyde 3-phosphate = D-erythrose 4-phosphate + beta-D-fructose 6-phosphate [RHEA:17053]
  Location: Cytoplasm
  Evidence for the pathway: by sequence model

Pathway: pentose phosphate pathway (carbohydrate degradation) in Brucella ovis (strain ATCC 25840 / 63/290 / NCTC 10512).
